Possible Homo sapiens genes, matched automatically to the figure's text: AR, PTEN, FKBP5
Possible Mus musculus genes, matched automatically to the figure's text: Ar, Pten, Fkbp5

Caption: Genomic alterations involving the PTEN-PI3K-AKT pathway occur in ~50% of metastatic castration-resistant prostate cancers (mCRPCs) resulting in PI3K-AKT pathway activation. Loss of PTEN has been associated with shorter time on androgen receptor (AR) pathway inhibitor (ARPI) treatment potentially due to reciprocal negative feedback of the PI3K and AR signalling pathways. Drugs that target AKT or PI3K inhibitors are currently being tested in clinical trials as monotherapy (for AKT-mutated tumours) or in combination with ARPIs. A, androgen; ABI, abiraterone; AKTi, AKT inhibitor; FKBP5, FK506 binding protein 5; PHLPP, PH domain leucine-rich repeat protein phosphatase; Ptdlns(4,5)P2, phosphatidylinositol 4,5-bisphosphate; Ptdlns(3,4,5)P3, phosphatidylinositol 3,4,5-trisphosphate; RTK, receptor tyrosine kinase.
Paper: Towards precision oncology in advanced prostate cancer. Sheng-Yu Ku, et al. Nat Rev Urol. ;16(11):645-654. PMC6858516, F3
Pathway figure: Towards precision oncology in advanced prostate cancer
